Pathway figure: Ionizing radiation-mediated premature senescence and paracrine interactions with cancer cells enhance the expression of syndecan 1 in human breast stromal fibroblasts: the role of TGFB
Paper: Ionizing radiation-mediated premature senescence and paracrine interactions with cancer cells enhance the expression of syndecan 1 in human breast stromal fibroblasts: the role of TGF-β. Eleni Liakou, et al. Aging (Albany NY). 2016 Aug;8(8):1650-1668. PMC5032688, Figure 9
Automatic matches of the figure's words to Homo sapiens gene names (unchecked): SMAD9, SMAD7, SMAD6, SMAD3, TGFB2, SMAD1, SMAD2, SDC1, SMAD5, TGFB1, TGFB3, SMAD4

Caption: (A) Ionizing radiation of young (early passage) human breast stromal fibroblasts leads to premature senescence. In senescent cells, an autocrine TGF-β loop is formed leading to SDC1 overexpression via the Smad pathway. (B) The highly invasive breast cancer cell line MDA-MB-231 enhances SDC1 expression in young breast fibroblasts in a paracrine manner via the action of TGF-β. Interestingly, it further potentiates SDC1 expression in senescent cells. This indicates a synergistic effect of ionizing radiation with invasive cancer cells leading to the overexpression of SDC1, the latter known to be a poor prognostic factor in breast cancer development.
